A compound

Properties:
  Formula: C20H24N2O2
  Exact mass: 324.1838
  Mol weight: 324.42

This compound is Affinine.
KEGG compound C09021
Also called: 17-Hydroxyvobasan-3-one

Cross-references:
  CAS: 2134-82-9
  PubChem: 11213
  KNApSAcK: C00001675
  NIKKAJI: J82.043A
